Sugar Acid Degradation (MetaCyc pathway class)

ModelSEED biochemistry holds 74 reactions in this class.

Broader classes: Sugar Derivative Degradation; Carboxylate Degradation; Secondary Metabolite Degradation; Degradation/Utilization/Assimilation

Narrower classes: D-Galactarate Degradation; D-Galacturonate Degradation; D-Glucarate Degradation; D-Glucuronate Degradation

Pathways whose reactions all fall in this class (22):
- β-D-glucuronide and D-glucuronate degradation (4 reactions)
- D-fructuronate degradation (4 reactions)
- D-galactarate degradation I (6 reactions)
- D-galactarate degradation II (3 reactions)
- D-galactonate degradation (4 reactions)
- D-galacturonate degradation I (5 reactions)
- D-galacturonate degradation II (6 reactions)
- D-galacturonate degradation III (4 reactions)
- D-glucarate degradation I (7 reactions)
- D-glucarate degradation II (4 reactions)
- D-gluconate degradation (1 reactions)
- D-glucuronate degradation I (7 reactions)
- D-glucuronate degradation II (7 reactions)
- glucose degradation (oxidative) (11 reactions)
- ketogluconate metabolism (13 reactions)
- L-galactonate degradation (1 reactions)
- L-gulonate degradation (1 reactions)
- L-idonate degradation (8 reactions)
- L-lyxonate degradation (4 reactions)
- superpathway of β-D-glucuronosides degradation (8 reactions)
- superpathway of D-glucarate and D-galactarate degradation (8 reactions)
- superpathway of hexuronide and hexuronate degradation (11 reactions)